A compound

## Properties
  Formula: C20H32
  Exact mass: 272.2504
  Mol weight: 272.47

## Reactions
  Copalyl diphosphate <=> this compound + Diphosphate (R06304, EC 4.2.3.32)
  this compound <=> Palustradienol (R09108, EC 1.14.13.-)

## Pathways
  Diterpenoid biosynthesis (map00904)
  Biosynthesis of secondary metabolites (map01110)

The compound described above: Palustradiene
KEGG compound C11881

## Cross-references
  CAS: 41577-36-0
  PubChem: 14043
  ChEBI: 29659
  J-GLOBAL: J776.731E
